# NPL
Organism: Homo sapiens
Identifier: Q9BXD5
Protein name: N-acetylneuraminate lyase

Regulation collected from pathway and interaction resources:
Binding partners, no direction known: NPL [HuRI, IntAct; PMID 25416956, 32296183]

Intercellular roles and location: intracellular